Receptor: ITGA5+ITGB1
Organism: Homo sapiens

Ligands in cell-cell communication lists:
1. CD40LG (CD40 ligand): listed by Baccin 2019 (via LIANA), CellChatDB (via LIANA), CellChatDB v2, CellPhoneDB (via LIANA), Cellinker (via LIANA), ICELLNET (via LIANA), LIANA consensus; CD40 signalling; secreted signaling; PMID 28676852
2. FN1 (Fibronectin): listed by Baccin 2019 (via LIANA), CellChatDB (via LIANA), CellChatDB v2, CellPhoneDB (via LIANA), Cellinker (via LIANA), LIANA consensus, OmniPath ligrecextra; FN1 signalling; ecm-receptor; KEGG: hsa04512; stimulation; PMID 10772816, 9211865, 33731188, 1694173, 11423542, 1532572, 23154389, 12123670, 16988024, 11801679
3. SPP1 (Osteopontin): listed by Baccin 2019 (via LIANA), CellChatDB (via LIANA), CellChatDB v2, Cellinker (via LIANA), ICELLNET (via LIANA), LIANA consensus; SPP1 signalling; secreted signaling; PMID 21907263
4. ANGPT2 (Angiopoietin-2): listed by CellChatDB (via LIANA), CellChatDB v2, Cellinker (via LIANA), ICELLNET v2, LIANA consensus; ANGPT signalling; secreted signaling; Cell adhesion; PMID 20651738, 25635707
5. ANGPTL2 (Angiopoietin-related protein 2): listed by CellChatDB (via LIANA), CellChatDB v2, Cellinker (via LIANA), LIANA consensus; ANGPTL signalling; secreted signaling; PMID 24478758
6. ANGPTL4 (Angiopoietin-related protein 4): listed by CellChatDB (via LIANA), CellChatDB v2, Cellinker (via LIANA), LIANA consensus; ANGPTL signalling; secreted signaling; PMID 30049845
7. NAMPT (Nicotinamide phosphoribosyltransferase): listed by CellChatDB (via LIANA), CellChatDB v2, Cellinker (via LIANA), LIANA consensus; VISFATIN signalling; secreted signaling; PMID 28490838
8. FBN1 (Fibrillin-1): listed by Baccin 2019 (via LIANA), CellPhoneDB (via LIANA), ICELLNET v2; Cell adhesion; PMID 20686071
9. L1CAM (Neural cell adhesion molecule L1): listed by Baccin 2019 (via LIANA), LIANA consensus
10. ADAM17 (Disintegrin and metalloproteinase domain-containing protein 17): listed by ICELLNET v2; ECM interaction; PMID 14970227
11. ANGPT1 (Angiopoietin-1): listed by ICELLNET v2; Cell adhesion; PMID 15781448
12. CCN2 (CCN family member 2): listed by Baccin 2019 (via LIANA)
13. EDIL3 (EGF-like repeat and discoidin I-like domain-containing protein 3): listed by Baccin 2019 (via LIANA)
14. MIA (Melanoma-derived growth regulatory protein): listed by LIANA consensus
15. PTPRB (Receptor-type tyrosine-protein phosphatase beta): listed by OmniPath ligrecextra; inhibition